Organism: Mus musculus

Receptors in cell-cell communication lists:
[this ligand]: listed by CellChatDB v2, ConnectomeDB2025; PCDH signalling; cell-cell contact; PMID 35253643, 32694982, 25171406

Ligand: Pcdhb1